MNXR141384: reaction in the MetaNetX namespace

Reaction: (R)-demethyl-4-deoxygadusol = (S)-demethyl-4-deoxygadusol
Mass and charge balanced.

The same reaction in each source database:
- MetaCyc RXN-17895: (R)-demethyl-4-deoxygadusol <=> (S)-demethyl-4-deoxygadusol
- Rhea 50220: (S)-demethyl-4-deoxygadusol = (R)-demethyl-4-deoxygadusol
- ModelSEED rxn44255: (5R)-2,3,5-trihydroxy-5-(hydroxymethyl)cyclohex-2-en-1-one = (5S)-2,3,5-trihydroxy-5-(hydroxymethyl)cyclohex-2-en-1-one
